L-leucine biosynthesis in Chlorobaculum tepidum (strain ATCC 49652 / DSM 12025 / NBRC 103806 / TLS) (Chlorobium tepidum)

Class: Amino-acid biosynthesis

Sub-pathway: L-leucine from 3-methyl-2-oxobutanoate
Step 3 of 4: 3-isopropylmalate dehydrogenase, gene leuB (CT0615), UniProt P59028, EC 1.1.1.85
  (2R,3S)-3-isopropylmalate + NAD(+) = 4-methyl-2-oxopentanoate + CO2 + NADH [RHEA:32271]
  Cofactors: Mg(2+), Mn(2+)
  Location: Cytoplasm
  Evidence for the pathway: by sequence model
